L-valine biosynthesis in Corynebacterium diphtheriae (strain ATCC 700971 / NCTC 13129 / Biotype gravis)

Class: Amino-acid biosynthesis

Sub-pathway: L-valine from pyruvate
Step 2 of 4: Ketol-acid reductoisomerase (NADP(+)), gene ilvC (DIP1100), UniProt Q6NHN2, EC 1.1.1.86
  (2R)-2,3-dihydroxy-3-methylbutanoate + NADP(+) = (2S)-2-acetolactate + NADPH + H(+) [RHEA:22068]
  (2R,3R)-2,3-dihydroxy-3-methylpentanoate + NADP(+) = (S)-2-ethyl-2-hydroxy-3-oxobutanoate + NADPH + H(+) [RHEA:13493]
  Cofactors: Mg(2+)
  Function: Involved in the biosynthesis of branched-chain amino acids (BCAA). Catalyzes an alkyl-migration followed by a ketol-acid reduction of (S)-2-acetolactate (S2AL) to yield (R)-2,3-dihydroxy-isovalerate. In the isomerase reaction, S2AL is rearranged via a Mg-dependent methyl migration to produce 3-hydroxy-3-methyl-2-ketobutyrate (HMKB). In the reductase reaction, this 2-ketoacid undergoes a metal-dependent reduction by NADPH to yield (R)-2,3-dihydroxy-isovalerate.
  Evidence for the pathway: by sequence model
Step 3 of 4: Dihydroxy-acid dehydratase, gene ilvD (DIP1096), UniProt Q6NHN6, EC 4.2.1.9
  (2R)-2,3-dihydroxy-3-methylbutanoate => 3-methyl-2-oxobutanoate + H2O [RHEA:24809]
  (2R,3R)-2,3-dihydroxy-3-methylpentanoate => (S)-3-methyl-2-oxopentanoate + H2O [RHEA:27694]
  Cofactors: [2Fe-2S] cluster, Mg(2+)
  Function: Functions in the biosynthesis of branched-chain amino acids. Catalyzes the dehydration of (2R,3R)-2,3-dihydroxy-3-methylpentanoate (2,3-dihydroxy-3-methylvalerate) into 2-oxo-3-methylpentanoate (2-oxo-3-methylvalerate) and of (2R)-2,3-dihydroxy-3-methylbutanoate (2,3-dihydroxyisovalerate) into 2-oxo-3-methylbutanoate (2-oxoisovalerate), the penultimate precursor to L-isoleucine and L-valine, respectively.
  Evidence for the pathway: by sequence model
